Molybdopterin biosynthesis in Bacillus mycoides (strain KBAB4) (Bacillus weihenstephanensis)

Class: Cofactor biosynthesis

Member: Cyclic pyranopterin monophosphate synthase, gene moaC (BcerKBAB4_4554), UniProt A9VL86, EC 4.6.1.17
  (8S)-3',8-cyclo-7,8-dihydroguanosine 5'-triphosphate = cyclic pyranopterin phosphate + diphosphate [RHEA:49580]
  Evidence for the pathway: by sequence model
